protectin biosynthesis (MetaCyc pathway; reactions matched in BKMS-react)

1. [glycerolipid]-(4Z,7Z,10Z,13Z,16Z,19Z)-docosahexaenoate + H2O = (4Z,7Z,10Z,13Z,16Z,19Z)-docosahexaenoate + glycerolipid + H+
   enzyme: phospholipase A2 (EC 3.1.1.4) [Homo sapiens ABHD3, PLA2G1B, PLA2G4A, PLA2G4B, PLA2G4C, PLA2G4D, PLA2G4E, PLA2G4F, PLA2G3, PLA2G5, PLA2G2A, PLA2G2D; Mus musculus Abhd3, Pla2g1b, Pla2g4a, Pla2g4b, Pla2g4c, Pla2g4d, Pla2g4e, Pla2g4f, Pla2g3, Pla2g5, Pla2g2a, Pla2g2c; Saccharomyces cerevisiae S288C LPL1; Escherichia coli K-12 pldA; Arabidopsis thaliana PLA2-ALPHA, PLA2-BETA, PLA2-GAMMA, PLA2-DELTA]
   note: natural substrates
   ids: MetaCyc RXN-16138
2. (17S)-HpDHA + dioxygen = (10S,17S)-diHpDHA
   enzyme: arachidonate 15-lipoxygenase (EC 1.13.11.33) [Homo sapiens ALOX12, ALOX15, ALOX15B; Mus musculus Alox12, Alox15]
   note: natural substrates
   ids: MetaCyc RXN-23029
3. (4Z,7Z,10Z,13Z,16Z,19Z)-docosahexaenoate + dioxygen = (17S)-HpDHA
   enzyme: arachidonate 15-lipoxygenase (EC 1.13.11.33) [Homo sapiens ALOX12, ALOX15, ALOX15B; Mus musculus Alox12, Alox15]
   note: natural substrates
   ids: MetaCyc RXN66-510
4. (10S,17S)-diHpDHA + glutathione = protectin DX + glutathione disulfide + H2O
   enzyme: phospholipid-hydroperoxide glutathione peroxidase (EC 1.11.1.12) [Homo sapiens GPX1, GPX2, GPX4, GSTA1, GSTA2; Mus musculus Gpx1, Gpx2, Gpx4, Gsta1, Gsta2; Arabidopsis thaliana GPX1, GPX6]
   note: natural substrates
   ids: MetaCyc RXN-23030
5. (17S)-HpDHA = (16S,17S)-epoxy-protectin + H2O
   enzyme: arachidonate 15-lipoxygenase (EC 1.13.11.33) [Homo sapiens ALOX12, ALOX15, ALOX15B; Mus musculus Alox12, Alox15]
   note: natural substrates
   ids: MetaCyc RXN-23005
6. (16S,17S)-epoxy-protectin + H2O = protectin D1
   enzyme: no enzyme assigned
   note: natural substrates
   ids: MetaCyc RXN-23024
Gene names in square brackets are Swiss-Prot proteins with that EC number.